Automatic matches of the figure's words to Homo sapiens gene names (unchecked): DKK3, CTNNB1, SFRP1, DKK2, DKK1, WIF1, DVL1, AXIN1, GSK3B, TCF7, THY1, TGFB2, CD4

Caption: A schematic diagram presenting the proposed mechanisms underlying the effect of DKK3 on GBM. DKK3 interacts with proteins related to the Wnt/β-catenin pathway and immune system. Immune cells in GBM may induce cancer stemness, glioma cell proliferation, and an immunosuppressive GBM microenvironment, resulting in increased mortality, disease progression, and chemoresistance in patients with GBM. GBM, glioblastoma
Paper: High DKK3 expression related to immunosuppression was associated with poor prognosis in glioblastoma: machine learning approach. Myung-Hoon Han, et al. Cancer Immunol Immunother. 2022;71(12):3013-3027. PMC9588473, F5
Pathway figure: High DKK3 expression related to immunosuppression was associated with poor prognosis in glioblastoma: machine learning approach
